Organism: Pseudomonas aeruginosa (strain ATCC 15692 / DSM 22644 / CIP 104116 / JCM 14847 / LMG 12228 / 1C / PRS 101 / PAO1)

Sub-pathway: UMP from uracil
Step 1 of 1: Uracil phosphoribosyltransferase, gene upp (PA4646), UniProt Q9HVE6, EC 2.4.2.9
  UMP + diphosphate = 5-phospho-alpha-D-ribose 1-diphosphate + uracil [RHEA:13017]
  Cofactors: Mg(2+)
  Regulation: Allosterically activated by GTP.
  Function: Catalyzes the conversion of uracil and 5-phospho-alpha-D-ribose 1-diphosphate (PRPP) to UMP and diphosphate.
  Evidence for the pathway: by sequence model

Pathway: UMP biosynthesis via salvage pathway (pyrimidine metabolism) in Pseudomonas aeruginosa (strain ATCC 15692 / DSM 22644 / CIP 104116 / JCM 14847 / LMG 12228 / 1C / PRS 101 / PAO1).
